Integration of the different components of ethylene, cytokinin, ABA and light signaling pathways in multistep phosphorelay in temperature and light responses
Signal Integration in Plant Abiotic Stress Responses via Multistep Phosphorelay Signaling. Jan Skalak, et al. Front Plant Sci. 2021;12:644823. PMC7925916, F3

Integration of the different components of ethylene, cytokinin, ABA and light signaling pathways in multistep phosphorelay in temperature and light responses. (A) Heat stress: similarly to drought and osmotic stress, heat stress also enhances ABA and ethylene levels while downregulating cytokinin levels and the expression of cytokinin receptors (AHK2, 3, 4). ETR1 and ERF1 play a positive role in heat tolerance; however, downstream components of ABA (PYR/PYL/RCAR, PP2Cs, SnRK2s, and ABFs) are downregulated. (B) Cold stress: low temperature reduces the levels of cytokinin, but activates cytokinin receptors (AHKs), putatively in a cytokinin-independent manner. Several downstream components of the cytokinin signaling pathway are also activated (AHP2,3,5, B-ARR 1, A-ARR 5, 6, 7, 15) by cold temperature and correlated with enhanced cold tolerance in Arabidopsis thaliana (modified from ). phyB was demonstrated to be a temperature sensor, which interacts with ARR4, the key regulator providing a molecular link between MSP and light (and possibly temperature) signaling. Light response: light can also attenuate the levels of ethylene. ETR1 and EIN4 expression are dependent on light stimulation. ETR1 also genetically interacts with both phyA and phyB that govern germination and the growth response to various light regimes. Cytokinins were also shown to maintain photoprotective mechanisms during high light stress, mediated by AHK2 and AHK3. See the main text for a detailed description of each signaling pathway and their crosstalk in response to stress. Color code: MSP signaling is depicted in green, ethylene signaling in blue, light signaling in ochre, abscisic acid in purple. The His/Asp phosphorylation is depicted by circled P in bright yellow, Ser/Thr/Tyr phosphorylation in orange. Created with BioRender.com.

Candidate Homo sapiens genes, from OCR of the figure and alias matching: CCR1, HK1, HK2, HK3, COP1, ARR3, CCA1
